A KEGG ortholog group

Pathways:
* MicroRNAs in cancer (map05206)

Functional classification:
* KEGG Orthology (KO) > Brite Hierarchies > Protein families: signaling and cellular processes > Exosome
* KEGG Orthology (KO) > Brite Hierarchies > RNA family > Non-coding RNAs
* Exosome > Exosomal RNA > Exosomal RNA of hepatic cancer cells
* Exosome > Exosomal RNA > Exosomal RNA of renal carcinoma cells
* Non-coding RNAs > Small non-coding RNA > Micro RNA

This ortholog is microRNA 26b.
KEGG ortholog K16985
Symbol: MIR26B

Genes in model organisms:
* Homo sapiens (human): MIR26B
* Mus musculus (house mouse): Mir26b
* Rattus norvegicus (rat): Mir26b
* Danio rerio (zebrafish): dre-mir-26b

References:
* Gao J and Liu QG. The role of miR-26 in tumors and normal tissues (Review). Oncol Lett 2:1019-1023 (2011) doi:10.3892/ol.2011.413
